Tfeb (MGI:MGI:103270)
GO-CAM causal activity model. Organism: Mus musculus.

Annotated activities:
- Tfeb has DNA binding [direct assay: PMID 15994295]
- Tfeb acts causally upstream of or within positive regulation of DNA-templated transcription [direct assay: PMID 15994295]
- Tfeb acts causally upstream of or within lysosome organization [RNAi: PMID 31637311]
Other statements:
- Tfeb (part of transcription regulator complex) [direct assay: PMID 15994295]